# GDPD5
Organism: Homo sapiens
Identifier: Q8WTR4
Protein name: Glycerophosphodiester phosphodiesterase 2

Regulation collected from pathway and interaction resources:
- AR (Androgen receptor) regulates transcription of GDPD5 [HTRIdb; PMID 20610535]

Intercellular roles and location: cell surface, intracellular, transmembrane